Transport Outer Membrane in Escherichia coli SMS-3-5
Subsystem of iEcSMS35_1347, a genome-scale metabolic model of Escherichia coli SMS-3-5. It holds 1 reaction and 5 genes.

1. Salmochelin S4 Fe III transport via ton system extracellular (SALCHS4FEtonex)
   H+ [periplasm] + Salmochelin-S4-Fe-III [extracellular space] => H+ [cytosol] + Salmochelin-S4-Fe-III [periplasm]
   Genes: (fepA or cirA) and (tonB and exbD and exbB)

Genes: fepA, cirA, tonB, exbD, exbB